MSH2-MLH1-PMS2-PCNA DNA-repair initiation complex
Homo sapiens, CORUM

Formation of the initiation complex is ATP-dependent.

Functions: DNA binding; nucleus; DNA repair; DNA damage response
Cell line: HeLa cells
Purification: anti bait coimmunoprecipitation
Reference: PMID 9469823

Subunits (4):
- MLH1 (mutL homolog 1): DNA mismatch repair protein Mlh1
- MSH2 (mutS homolog 2): DNA mismatch repair protein Msh2
- PCNA (proliferating cell nuclear antigen): Proliferating cell nuclear antigen
- PMS2 (PMS1 homolog 2, mismatch repair system component): Mismatch repair endonuclease PMS2
